Organism: Mus musculus
Source: CORUM
Cell line: pancreas
Purification: electrophoretic mobility supershift assay
Reference: PMID 11279116

Subunits (3):
- Meis2 (Meis homeobox 2): Homeobox protein Meis2
- Pbx1 (pre B cell leukemia homeobox 1): Pre-B-cell leukemia transcription factor 1
- Pdx1 (pancreatic and duodenal homeobox 1): Pancreas/duodenum homeobox protein 1

Complex: Acinar cell-specific C complex
This complex cooperates with PTF1-bHLH complex to activate transcription in pancreatic acinar cells. MEIS2b isoform and possibly also MEIS2d isoform are present in the complex, but MEIS2a and MEIS2c isoforms are not.
Synonyms: Pdx1-Pbx1b-Meis2 complex
Functions: positive regulation of transcription, DNA-templated; pancreas development; nucleus
